Glucocorticoid hormones, secreted as a result of a stressful event, enhance the consolidation of behavioral responses, including memories related to the event
Behavioral epigenetics. Barry M. Lester, et al. Ann N Y Acad Sci. ;1226:14-33. PMC3783959, Figure 6

Glucocorticoid hormones, secreted as a result of a stressful event, enhance the consolidation of behavioral responses, including memories related to the event. Until recently, the underlying mechanisms of these effects were unknown. Recent work of the Reul group at the University of Bristol shows that glucocorticoids act by binding to glucocorticoid receptors (GRs) that interact with the NMDA receptor-activated ERK1/2/MSK1-Elk-1 signaling pathway enhancing the formation of epigenetic modifications (i.e., the serine10 phosphorylation and lysine14 acetylation in histone H3 (H3S10p-K14ac)) and the induction of the neuroplasticity-associated immediate-early genes c-Fos and Egr-1 in sparsely distributed mature dentate gyrus neurons. Evidence has been accumulating that these signaling, epigenetic, and genomic phenomena are of critical importance for the consolidation of memories related to the endured stressful event.
